MNXR174653: Mg2+-ATPase

Reaction: H(+) [side 1] + 20:0-18:3-PS [side 2] + ADP [side 1] + phosphate [side 1] = 20:0-18:3-PS [side 1] + ATP [side 1] + H2O [side 1]
Mass and charge balanced. Transport between compartments.
EC numbers: 3.6.3.1 (Transferred entry: 7.6.2.1)

The same reaction in each source database:
- ModelSEED rxn18326 (Mg2+-ATPase; 3.6.3.1-RXN.ce.metaexp.CPD-8398_CPD-8398; ATP phosphohydrolase (phospholipid-flipping); aminophospholipid-transporting ATPase; flippase; phospholipid-translocating ATPase): H2O [inside] + ATP [inside] + 1-20:0-2-18:3-phosphatidylserine [inside] = ADP [inside] + Phosphate [inside] + H+ [inside] + 1-20:0-2-18:3-phosphatidylserine [outside]
